glucan 1,4-alpha-glucosidase
KEGG ortholog K21574
Symbol: susB
EC: 3.2.1.3

Reactions catalysed
* Starch + H2O <=> D-Glucose + Starch (R01790)
* Dextrin + H2O <=> D-Glucose + Dextrin (R01791)

Pathways
* Starch and sucrose metabolism (map00500)
* Metabolic pathways (map01100)

Functional classification
* Enzymes > 3. Hydrolases > 3.2  Glycosylases > 3.2.1  Glycosidases, i.e. enzymes that hydrolyse O- and S-glycosyl compounds > 3.2.1.3  glucan 1,4-alpha-glucosidase

Cross-references
* GO: 0004339
* CAZy: GH97

References
* Kitamura M et al. Structural and functional analysis of a glycoside hydrolase family 97 enzyme from Bacteroides thetaiotaomicron. J Biol Chem 283:36328-37 (2008) doi:10.1074/jbc.M806115200
* D'Elia JN and Salyers AA. Contribution of a neopullulanase, a pullulanase, and an alpha-glucosidase to growth of Bacteroides thetaiotaomicron on starch. J Bacteriol 178:7173-9 (1996) PMID:8955399
